Relations of Homo sapiens BBS5 in Comparative Toxicogenomics Database, through Pathway Commons

BBS5 is affected by acrylamide [PMID 32763439]; afimoxifene [PMID 21233418]; all-trans-retinoic acid [PMID 33167477]; benzo[a]pyrene [PMID 27901495]; bisphenol F [PMID 31601247]; cannabidiol [PMID 27918106]; copper(II) sulfate [PMID 19549813]; doxorubicin [PMID 29803840]; estrogen [PMID 21233418]; nickel sulfate [PMID 22714537]; quercetin [PMID 21632981]; sodium arsenite [PMID 22714537]; sunitinib [PMID 31533062]; tris(2-butoxyethyl) phosphate [PMID 29024780].